Gluconeogenesis in Methanobrevibacter smithii (strain ATCC 35061 / DSM 861 / OCM 144 / PS)

Class: Carbohydrate biosynthesis

Member: Triosephosphate isomerase, gene tpiA (Msm_0919), UniProt A5ULP6, EC 5.3.1.1
  D-glyceraldehyde 3-phosphate = dihydroxyacetone phosphate [RHEA:18585]
  Location: Cytoplasm
  Function: Involved in the gluconeogenesis. Catalyzes stereospecifically the conversion of dihydroxyacetone phosphate (DHAP) to D-glyceraldehyde-3-phosphate (G3P).
  Evidence for the pathway: by sequence model
